Set: HABU_MOM1_DDM1_DIFF
Species: Arabidopsis thaliana
Database: PlantGSEA
Description: Co-regulated genes  in mom1 and ddm1 (Table S1 PubmedID:17082818)

Constitutive heterochromatin is a compact, transcriptionally inert structure formed in gene-poor and repeat- and transposon-rich regions. In Arabidopsis, constitutive heterochromatin is characterized by hypermethylated DNA and histone H3 dimethylated at lysine (K) 9 (H3K9me2) together with depletion of histone H3 dimethylated at lysine 4 (H3K4me2). Here, we describe loci with intermediate properties of heterochromatin in which transcription downregulation is inherited in a manner similar to constitutive heterochromatin, although the loci are associated with opposing histone marks¡ªH3K4me2 and H3K9me2. In the ddm1 (decrease in DNA methylation 1) mutants, their transcriptional activation is accompanied by the expected shift in the H3 modifications¡ªdepletion of H3K9me2 and enrichment in H3K4me2. In mom1 (Morpheus' molecule 1) mutants, however, a marked increase in transcription is not accompanied by detecTable changes in the levels of H3K4me2 and H3K9me2. Therefore, transcriptional regulation in the intermediate heterochromatin involves two distinct epigenetic mechanisms. Interestingly, silent transgenic inserts seem to acquire properties characteristic of the intermediate heterochromatin
Authors: Liming Lai and Xijin Ge
Collection: Literature

Genes (34):
- AT1G03370 (C2 calcium/lipid-binding and GRAM domain containing protein)
- AT1G30720 (FAD-binding Berberine family protein)
- AT2G18690 (uncharacterized protein)
- AT2G26100 (Galactosyltransferase family protein)
- AT3G47380 (Plant invertase/pectin methylesterase inhibitor superfamily protein)
- AT4G01030 (pentatricopeptide (PPR) repeat-containing protein)
- AT4G02100 (Heat shock protein DnaJ with tetratricopeptide repeat-containing protein)
- AT4G10500 (2-oxoglutarate (2OG) and Fe(II)-dependent oxygenase superfamily protein)
- AT5G18470 (Curculin-like (mannose-binding) lectin family protein)
- AT5G25930 (kinase family with leucine-rich repeat domain-containing protein)
- ATBFRUCT1 (Glycosyl hydrolases family 32 protein)
- ATPMEPCRB (Plant invertase/pectin methylesterase inhibitor superfamily)
- BGL2 (beta-1,3-glucanase 2)
- CML41 (calmodulin-like 41)
- CRK14 (cysteine-rich RECEPTOR-like kinase)
- CRK36 (cysteine-rich RLK (RECEPTOR-like protein kinase) 36)
- CRK7 (cysteine-rich RLK (RECEPTOR-like protein kinase) 7)
- EDS5 (MATE efflux family protein)
- GSTU4 (glutathione S-transferase tau 4)
- MSRB9 (methionine sulfoxide reductase B9)
- MYBL2 (MYB-like 2)
- NAC016 (NAC domain containing protein 16)
- PAD3 (Cytochrome P450 superfamily protein)
- PARG2 (poly(ADP-ribose) glycohydrolase 2)
- RD20 (Caleosin-related family protein)
- RLP23 (receptor like protein 23)
- SAL2 (Inositol monophosphatase family protein)
- SARD1 (Calmodulin binding protein-like protein)
- SMT3 (sterol methyltransferase 3)
- SQN (peptidyl-prolyl cis-trans isomerase / cyclophilin-40 (CYP40) / rotamase)
- TAT3 (tyrosine aminotransferase 3)
- TRX5 (thioredoxin H-type 5)
- XIG (myosin-like protein XIG)
- XTH9 (xyloglucan endotransglucosylase/hydrolase 9)
